RHEA:22300: flavonol 3-O-glucosyltransferase

Enzyme classification: EC 2.4.1.91, flavonol 3-O-glucosyltransferase
Equation: a flavonol + UDP-alpha-D-glucose = a flavonol 3-O-beta-D-glucoside + UDP + H(+)
Left side:
- a flavonol [flavonols]: CHEBI:28802; formula C15HO3R9, charge 0; SMILES *c1c(*)c(*)c(-c2oc3c(*)c(*)c(*)c(*)c3c(=O)c2O)c(*)c1*
- UDP-alpha-D-glucose [UDP-α-D-glucose(2−)]: CHEBI:58885; formula C15H22N2O17P2, charge -2; SMILES O=c1ccn([C@@H]2O[C@H](COP(=O)([O-])OP(=O)([O-])O[C@H]3O[C@H](CO)[C@@H](O)[C@H](O)[C@H]3O)[C@@H](O)[C@H]2O)c(=O)[nH]1
Right side:
- a flavonol 3-O-beta-D-glucoside [flavonol 3-O-β-D-glucoside]: CHEBI:16816; formula C21H11O8R9, charge 0; SMILES *c1c(*)c(*)c(-c2oc3c(*)c(*)c(*)c(*)c3c(=O)c2O[C@@H]2O[C@H](CO)[C@@H](O)[C@H](O)[C@H]2O)c(*)c1*
- UDP [UDP(3−)]: CHEBI:58223; formula C9H11N2O12P2, charge -3; SMILES O=c1ccn([C@@H]2O[C@H](COP(=O)([O-])OP(=O)([O-])[O-])[C@@H](O)[C@H]2O)c(=O)[nH]1
- H(+) [hydron]: CHEBI:15378; formula H, charge 1; SMILES [H+]
Reaction SMILES (left to right): *C1=C(*)C(*)=C(C2=C(O)C(=O)C3=C(O2)C(*)=C(*)C(*)=C3*)C(*)=C1*.O=C1C=CN([C@@H]2O[C@H](COP(=O)([O-])OP(=O)([O-])O[C@H]3O[C@H](CO)[C@@H](O)[C@H](O)[C@H]3O)[C@@H](O)[C@H]2O)C(=O)N1>>*C1=C(*)C(*)=C(C2=C(O[C@@H]3O[C@H](CO)[C@@H](O)[C@H](O)[C@H]3O)C(=O)C3=C(O2)/C(*)=C(*)\C(*)=C/3*)C(*)=C1*.O=C1C=CN([C@@H]2O[C@H](COP(=O)([O-])OP(=O)([O-])[O-])[C@@H](O)[C@H]2O)C(=O)N1.[H+]
Status: approved, chemically balanced.
Gene Ontology function: GO:0047893 flavonol 3-O-glucosyltransferase activity
Cross-references: MetaCyc FLAVONOL-3-O-GLUCOSYLTRANSFERASE-RXN; KEGG R03267
General form of 1 reaction(s):
- quercetin + UDP-alpha-D-glucose = quercetin 3-O-beta-D-glucoside + UDP + H(+) (RHEA:61180)

Enzymes curated in Swiss-Prot (15 proteins, 4 organisms):
- Actinidia chinensis var. chinensis (Chinese soft-hair kiwi): F3GT2, Flavonol 3-O-glucosyltransferase F3GT2 (A0A2R6P624; physiological direction left-to-right; experimental; PMID:21175894)
- Arabidopsis thaliana (Mouse-ear cress): UGT71C1, Flavonol 3-O-glucosyltransferase UGT71C1 (O82381; experimental; PMID:15352060); UGT71D1, UDP-glycosyltransferase 71D1 (O82383); UGT73B4, UDP-glycosyltransferase 73B4 (Q7Y232); UGT73B3, UDP-glycosyltransferase 73B3 (Q8W491); UGT76E12, Flavonol 3-O-glucosyltransferase UGT76E12 (Q94AB5; experimental; PMID:15352060); UGT89B1, Flavonol 3-O-glucosyltransferase UGT89B1 (Q9C9B0; experimental; PMID:15352060); UGT78D2, Flavonol 3-O-glucosyltransferase (Q9LFJ8; physiological direction left-to-right; experimental; PMID:15352060, PMID:15807784, PMID:23549747); UGT71C4, Flavonol 3-O-glucosyltransferase UGT71C4 (Q9LML6; experimental; PMID:15352060); UGT71B1, UDP-glycosyltransferase 71B1 (Q9LSY9); UGT73B5, UDP-glycosyltransferase 73B5 (Q9ZQG4)
- Fragaria ananassa (Strawberry) (Fragaria chiloensis x Fragaria virginiana): GT7, UDP-glucose flavonoid 3-O-glucosyltransferase 7 (Q2V6J9; experimental; PMID:18487633); GT6, UDP-glucose flavonoid 3-O-glucosyltransferase 6 (Q2V6K0; experimental; PMID:18487633); GT1, Anthocyanidin 3-O-glucosyltransferase 1 (Q66PF5; physiological direction left-to-right; experimental; PMID:18258692)
- Vitis vinifera (Grape): UFGT, Anthocyanidin 3-O-glucosyltransferase UFGT (P51094; physiological direction right-to-left; experimental; PMID:16482224, PMID:9535914)

Literature: PMID:18487633, PMID:16214900
